Lividomycin biosynthesis in Streptomyces lividus

Class: Antibiotic biosynthesis

Member: 2-deoxy-scyllo-inosose synthase, gene livC, UniProt Q2MF70, EC 4.2.3.124
  D-glucose 6-phosphate = 2-deoxy-L-scyllo-inosose + phosphate [RHEA:33071]
  Cofactors: NAD(+), Co(2+)
Member: 2-deoxy-scyllo-inosamine dehydrogenase, gene livE, UniProt Q2MF72, EC 1.1.1.329
  2-deoxy-scyllo-inosamine + NADP(+) = 3-amino-2,3-dideoxy-scyllo-inosose + NADPH + H(+) [RHEA:33879]
  2-deoxy-scyllo-inosamine + NAD(+) = 3-amino-2,3-dideoxy-scyllo-inosose + NADH + H(+) [RHEA:33883]
  Cofactors: Zn(2+)
  Function: Catalyzes the oxidation of 2-deoxy-scyllo-inosamine (DOIA) with NAD(+) or NADP(+), forming 3-amino-2,3-dideoxy-scyllo-inosose (amino-DOI).
Member: 6'''-hydroxyparomomycin C oxidase, gene livQ, UniProt Q2MF66, EC 1.1.3.-
  Cofactors: FAD
  Function: Glucosaminyl-6'-oxidase involved in the biosynthetic pathway of lividomycin by mediating FAD-dependent dehydrogenation of 6'''-hydroxyparomomycin to paromomycin.
  Evidence for the pathway: experimental (PMID:21689223)
Member: L-glutamine:2-deoxy-scyllo-inosose aminotransferase, gene livS, UniProt Q2MF71, EC 2.6.1.100, 2.6.1.101
  2-deoxy-L-scyllo-inosose + L-glutamine = 2-deoxy-scyllo-inosamine + 2-oxoglutaramate [RHEA:34147]
  3-amino-2,3-dideoxy-scyllo-inosose + L-glutamine = 2-deoxystreptamine + 2-oxoglutaramate [RHEA:34151]
  Cofactors: pyridoxal 5'-phosphate
  Function: Catalyzes the PLP-dependent transamination of 2-deoxy-scyllo-inosose (2-DOI) to form 2-deoxy-scyllo-inosamine (2-DOIA) using L-glutamine as the amino donor. Also catalyzes the transamination of 3-amino-2,3-dideoxy-scyllo-inosose (keto-2-DOIA) into 2-deoxystreptamine (2-DOS).
